MNXR207072: reaction in the MetaNetX namespace

Reaction: L-lysine (MNXM1364268) + L-valine (MNXM199) + L-tyrosine (MNXM76) = Valyl-Lysyl-Tyrosine (MNXM1560797) + 2 H2O (WATER)
Mass and charge balanced.
Compounds:
- L-lysine (MNXM1364268; chebi:32551), C6H15N2O2, charge 1, SMILES [NH3+]CCCC[C@H]([NH3+])C(=O)[O-]
- L-valine (MNXM199; chebi:57762), C5H11NO2, charge 0, SMILES CC(C)[C@H]([NH3+])C(=O)[O-]
- L-tyrosine (MNXM76; chebi:58315), C9H11NO3, charge 0, SMILES [NH3+][C@@H](CC1=CC=C(O)C=C1)C(=O)[O-]
- Valyl-Lysyl-Tyrosine (MNXM1560797; vmhM:vallystyr), C20H33N4O5, charge 1, SMILES CC(C)C(N)C(O)=NC(CCCC[NH3+])C(O)=NC(CC1=CC=C(O)C=C1)C(=O)O
- H2O (WATER; mnx:WATER), H2O, charge 0, SMILES [H]O[H]

The same reaction in each source database:
- VMH VALLYSTYRr: 2 Water + Valyl-Lysyl-Tyrosine => L-lysine + L-tyrosine + L-valine
